Protein lipoylation via endogenous pathway in Burkholderia thailandensis (strain ATCC 700388 / DSM 13276 / CCUG 48851 / CIP 106301 / E264)

Class: Protein modification

Sub-pathway: protein N(6)-(lipoyl)lysine from octanoyl-[acyl-carrier-protein]
Step 1 of 2: Octanoyltransferase, gene lipB (BTH_I0385), UniProt Q2T1K6, EC 2.3.1.181
  octanoyl-[ACP] + L-lysyl-[protein] = N(6)-octanoyl-L-lysyl-[protein] + holo-[ACP] + H(+) [RHEA:17665]
  Location: Cytoplasm
  Evidence for the pathway: by sequence model
Step 2 of 2: Lipoyl synthase, gene lipA (BTH_I0386), UniProt Q2T1K5, EC 2.8.1.8
  [[Fe-S] cluster scaffold protein carrying a second [4Fe-4S](2+) cluster] + N(6)-octanoyl-L-lysyl-[protein] + 2 oxidized [2Fe-2S]-[ferredoxin] + 2 S-adenosyl-L-methionine + 4 H(+) = [[Fe-S] cluster scaffold protein] + N(6)-[(R)-dihydrolipoyl]-L-lysyl-[protein] + 4 Fe(3+) + 2 hydrogen sulfide + 2 5'-deoxyadenosine + 2 L-methionine + 2 reduced [2Fe-2S]-[ferredoxin] [RHEA:16585]
  Cofactors: [4Fe-4S] cluster
  Location: Cytoplasm
  Function: Catalyzes the radical-mediated insertion of two sulfur atoms into the C-6 and C-8 positions of the octanoyl moiety bound to the lipoyl domains of lipoate-dependent enzymes, thereby converting the octanoylated domains into lipoylated derivatives.
  Evidence for the pathway: by sequence model
